Candidate Homo sapiens genes, from OCR of the figure and alias matching: TRPV1, APC, NTS

Caption: Exogenous (Ex) rather than endogenous PGE2 activates EP3 receptor of vagal pulmonary C-neurons (VPCNs) to sensitize/stimulate TRPV1 via the PKA signaling pathway and other ion channels (Chs), while CAP/CA directly activates TRPV1. Once TRPV1 is activated, sodium and calcium ions flowing through TRPV1 into the neuron to cause depolarization, leading to action potential (AP) firing upon the activation of voltage-gated sodium channels. In addition, PGE2 may also act on other ion channels to contribute to the neural excitation. The evoked action potentials transmit in vagal afferents to promote the release of excitatory amino acids from the central terminals that stimulate the second-order neurons mainly within the nucleus tractus solitarius (NTS). These neurons further project to the respiratory network (R network) to reflexively elicit cough.
Paper: Cross-effect of TRPV1 and EP3 receptor on coughs and bronchopulmonary C-neural activities. Xiuping Gao, et al. PLoS One. 2021;16(2):e0246375. PMC7853511, F8
Pathway figure: Cross-effect of TRPV1 and EP3 receptor on coughs and bronchopulmonary C-neural activities
